3-hydroxypropionate (Homo sapiens): relations recorded in HumanCyc
These relations were computed from reaction records, so a cited paper may support only one of the underlying steps.

3-hydroxypropionate is produced from 3-hydroxypropanoyl-CoA(4-) [PMID 8188708, 8824301, 10989434].